Ligand: Ccl21b
Organism: Mus musculus
Protein name: C-C motif chemokine 21b

Receptors in cell-cell communication lists:
- Ccr7 (C-C chemokine receptor type 7): listed by CellChatDB v2, CellTalkDB, ConnectomeDB2025, LIANA mouse consensus, OmniPath ligrecextra; CCL signalling; secreted signaling; KEGG: mmu04060; inferred from the human pair; stimulation; PMID 18087238, 11970971, 22221265, 9507024, 9585422, 22633458, 10699158, 16713569, 10488147
- Ackr4 (Atypical chemokine receptor 4): listed by CellChatDB v2, ConnectomeDB2025, LIANA mouse consensus, OmniPath ligrecextra; CCL signalling; secreted signaling; KEGG: mmu04060; inferred from the human pair; stimulation; PMID 23341447, 32480426, 10706668, 22633458, 16713569
- Cxcr3 (C-X-C chemokine receptor type 3): listed by CellTalkDB, ConnectomeDB2025, LIANA mouse consensus, OmniPath ligrecextra; stimulation; PMID 10201891, 10556837, 11225989, 11907075, 9653165, 26888559
- Ackr2 (Atypical chemokine receptor 2): listed by LIANA mouse consensus, OmniPath ligrecextra; stimulation; PMID 10706668, 16713569
- Adra2a (Alpha-2A adrenergic receptor): listed by LIANA mouse consensus, OmniPath ligrecextra; PMID 32196115
- Ccr10 (C-C chemokine receptor type 10): listed by ConnectomeDB2025, LIANA mouse consensus; inferred from the human pair; PMID 10706668
- Mtnr1a (Melatonin receptor type 1A): listed by LIANA mouse consensus, OmniPath ligrecextra; PMID 32196115
- G5E8D5: listed by OmniPath ligrecextra; PMID 32196115
- Grm7 (Metabotropic glutamate receptor 7): listed by LIANA mouse consensus